Organism: Escherichia coli K-12 MG1655
Source: EcoCyc 27.1

Steps:
1. H+ + (R)-lipoate + ATP => lipoyl-adenylate + diphosphate (EC 2.7.7.63)
   part of the overall reaction glycine cleavage system lipoyl carrier + ATP + (R)-lipoate => AMP + diphosphate + a [glycine-cleavage complex H protein] N6-lipoyl-L-lysine + H+
   enzyme: lipoate-ATP adenylate transferase, encoded by lplA (b4386); evidence: experimental, PMID 16384580, 20089862
2. lipoyl-adenylate + a [lipoyl-carrier protein]-L-lysine => a [lipoyl-carrier protein] N6-lipoyl-L-lysine + AMP + 2 H+ (EC 2.7.7.63)
   part of the overall reaction a [lipoyl-carrier protein]-L-lysine + (R)-lipoate + ATP => a [lipoyl-carrier protein] N6-lipoyl-L-lysine + AMP + diphosphate + H+
   enzyme: lipoyl-adenylate--protein ligase, encoded by lplA (b4386); cofactors: Mg2+; inhibited by lipol-AMP (competitive), 8-seleno-octanoate, 8-thio-octanoate, Cu2+, 6-seleno-octanoate; evidence: experimental, PMID 7639702, 20089862

Genes (1): lplA

This is the pathway lipoate salvage I

Identifier: PWY0-522
Pathway class: Lipoate Biosynthesis
Evidence: experimental
References: PMID 8206909

Summary:
About lipoate

Lipoate is a sulfur-containing cofactor found in many prokaryotic and eukaryotic organisms. It is utilized by several enzymes involved in oxidative metabolism, including pyruvate dehydrogenase [PMID 814874, 6794598, 8444795], 2-oxoglutarate dehydrogenase complex [PMID 814874, 6794598, 8444795], branched-chain ketoacid dehydrogenase [PMID 2188967], and the glycine cleavage system [PMID 1655709, 8444795].

Each of these enzyme complexes is composed of multiple copies of three enzymes: a substrate-specific decarboxylase-dehydrogenase (E1), a dihydrolipoamide acyltransferase (E2) specific for each type of complex, and a dihydrolipoamide dehydrogenase (E3), a flavoprotein that is a common component of these multienzyme complexes. E1 catalyzes both the decarboxylation of the α-keto acid and the subsequent reductive acylation of the lipoyl moiety, which is covalently bound to E2. E2 catalyzes the acyl transfer step, and E3 catalyzes the reoxidation of the dihydrolipoyl moiety with NAD as the ultimate electron acceptor [PMID 2188967]. The lipoate cofactor is bound to the E2 by an amide linkage between its carboxylate moiety and a specific lysine residue in the enzyme [PMID 8444795].

About This Pathway

In this pathway the lipoyl-protein ligase LplA utilizes pre-existing lipoate that has been imported from outside the cell, and thus catalyzes a salvage pathway [PMID 8002607]. 

Other routes of lipoate incorporation involve attachment of either octanoate or octanoyl-ACP to the apo-protein domain, followed by conversion of the octanoyl side chain to lipoyl, which is mediated by lipoate synthase (see lipoate biosynthesis and incorporation I and lipoate biosynthesis and incorporation II).
